# Cyanamide
KEGG compound C01566
Also called: Carbodiimide

[Properties]
  Formula: CH2N2
  Exact mass: 42.0218
  Mol weight: 42.04

[Reactions]
  Urea <=> Cyanamide + H2O (R00778, EC 4.2.1.69)

[Pathways]
  Atrazine degradation (map00791)
  Microbial metabolism in diverse environments (map01120)

[Classification]
  Pesticides > Pesticides > Plant growth regulators > Others

[Comment]
  Same as: D00123

[Cross-references]
  CAS: 420-04-2
  PubChem: 4723
  PDB-CCD: CNN[PDBj]
  NIKKAJI: J2.584D
